A biochemical reaction

[Equation]
2'-Deoxyribonucleoside diphosphate + Trypanothione disulfide + H2O <=> Ribonucleoside diphosphate + Trypanothione

[Compounds]
* H2O (C00001, H2O)
* Trypanothione (C02090, C27H49N9O10S2)
* Trypanothione disulfide (C03170, C27H47N9O10S2)
* Ribonucleoside diphosphate (C03723, C5H11O10P2R)
* 2'-Deoxyribonucleoside diphosphate (C04232, C5H11O9P2R)

[Substrate-product pairs]
* Ribonucleoside diphosphate / 2'-Deoxyribonucleoside diphosphate (RC00613)
* Trypanothione / Trypanothione disulfide (RC01003)

[Pathways]
* Glutathione metabolism (map00480)

Name of this reaction: 2'-deoxyribonucleoside-diphosphate:trypanothione-disulfide 2'-oxidoreductase
KEGG reaction R08364

[Enzymes]
* ribonucleoside-diphosphate reductase (EC 1.17.4.1)

[Orthologs]
* ribonucleoside-diphosphate reductase subunit M1 (RRM1, K10807): human RRM1; budding yeast RNR1, RNR3; Arabidopsis RNR1
* ribonucleoside-diphosphate reductase subunit M2 (RRM2, K10808): human RRM2B, RRM2; budding yeast RNR4, RNR2; Arabidopsis RNR2A, TSO2

[Comment]
* intermediate (Tryparedoxin, see R08361+R08363)
